Automatic matches of the figure's words to Homo sapiens gene names (unchecked): SKI, FAS, TNF, GRB2, RAC1, CAP2, TH, TAM, MEST, FLNA, CAPS, MYC, MAX, AN, MYB

Caption: The related signaling pathways of component-disease targets. (a) The potential targets in MAPK signaling pathway. (b) The potential targets in PI3K/AKT signaling pathway.
Paper: Identification of Molecular Targets and Underlying Mechanisms of Xiaoji Recipe against Pancreatic Cancer Based on Network Pharmacology. Cunbing Xia, et al. Comput Math Methods Med. 2022;2022:4640849. PMC9477627, F8
Pathway figure: Identification of Molecular Targets and Underlying Mechanisms of Xiaoji Recipe against Pancreatic Cancer Based on Network Pharmacology
